Ribitol
Mus musculus, Comparative Toxicogenomics Database, MeSH D012255

Interactions in context:
- TALDO1 gene mutant form results in increased abundance of Ribitol (PMID 19436114)
